Pathway: betaine biosynthesis via choline pathway
Organism: Burkholderia orbicola (strain AU 1054)

Class: Amine and polyamine biosynthesis

Regulator: HTH-type transcriptional regulator BetI, gene betI (Bcen_3270), UniProt Q1BQE0
  Function: Repressor involved in the biosynthesis of the osmoprotectant glycine betaine. It represses transcription of the choline transporter BetT and the genes of BetAB involved in the synthesis of glycine betaine (By similarity).

Sub-pathway: betaine aldehyde from choline (cytochrome c reductase route)
Step 1 of 1: Oxygen-dependent choline dehydrogenase, gene betA (Bcen_3268), UniProt Q1BQE2, EC 1.1.99.1, 1.2.1.8
  choline + A = betaine aldehyde + AH2 [RHEA:17433]
  betaine aldehyde + NAD(+) + H2O = glycine betaine + NADH + 2 H(+) [RHEA:15305]
  Cofactors: FAD
  Evidence for the pathway: by sequence model

Sub-pathway: betaine from betaine aldehyde
Step 1 of 1: Betaine aldehyde dehydrogenase, gene betB (Bcen_3269), UniProt Q1BQE1, EC 1.2.1.8
  betaine aldehyde + NAD(+) + H2O => glycine betaine + NADH + 2 H(+) [RHEA:15305]
  Cofactors: K(+)
  Function: Involved in the biosynthesis of the osmoprotectant glycine betaine. Catalyzes the irreversible oxidation of betaine aldehyde to the corresponding acid.
  Evidence for the pathway: by sequence model
